GA13 (cpd24621) in ModelSEED biochemistry

formula C20H23O7, charge -3, mass 378.0; SMILES C=C1C[C@]23C[C@H]1CC[C@H]2[C@]1(C(=O)[O-])CC[C@H](O)[C@@](C)(C(=O)[O-])[C@H]1[C@@H]3C(=O)[O-]; InChIKey UYRCHWLYXIQJKK-HMRRIYTKSA-K

Synonyms: gibberellin A13

MetaCyc CPD-6221

Formed in:
- O2 + 2-Oxoglutarate + GA25 => CO2 + Succinate + GA13 (rxn24168, EC 1.14.11.-)
Consumed in:
- O2 + 2-Oxoglutarate + GA13 => CO2 + Succinate + GA43 (rxn24169, EC 1.14.11.-)